craniofacial development enabled by ltbp1 (D.rerio)
GO-CAM causal activity model. Organism: Danio rerio.
Gene products: ltbp1

Activities:
1. activity of ltbp1 [mutant phenotype: PMID 35320333]
   is causally upstream of or within cranial skeletal system development [mutant phenotype: PMID 35320333]